G protein-coupled receptor 75
KEGG ortholog K08417
Symbol: GPR75

## Genes in model organisms
  Homo sapiens (human): GPR75
  Rattus norvegicus (rat): Gpr75
